Pathway: L-methionine biosynthesis via salvage pathway
Organism: Thermoanaerobacter sp. (strain X514)

Class: Amino-acid biosynthesis

Sub-pathway: L-methionine from S-methyl-5-thio-alpha-D-ribose 1-phosphate
Step 1 of 6: Methylthioribose-1-phosphate isomerase, gene mtnA (Teth514_1881), UniProt B0K2V6, EC 5.3.1.23
  5-(methylsulfanyl)-alpha-D-ribose 1-phosphate = 5-(methylsulfanyl)-D-ribulose 1-phosphate [RHEA:19989]
  Evidence for the pathway: by sequence model
